Reaction: H(+) (MNXM1) [side 1] + ADP (MNXM40333) [side 1] + 1-tetracosanoyl-sn-glycero-3-phosphocholine (MNXM60768) [side 2] + phosphate (MNXM9) [side 1] = ATP (MNXM3) [side 1] + 1-tetracosanoyl-sn-glycero-3-phosphocholine (MNXM60768) [side 1] + H2O (WATER) [side 1]
Mass and charge balanced. Transport between compartments.
Compounds:
- H(+) (MNXM1; mnx:PROTON), H, charge 1, SMILES [H+]
- ADP (MNXM40333; chebi:456216), C10H12N5O10P2, charge -3, SMILES NC1=NC=NC2=C1N=CN2[C@@H]1O[C@H](COP(=O)([O-])OP(=O)([O-])[O-])[C@@H](O)[C@H]1O
- 1-tetracosanoyl-sn-glycero-3-phosphocholine (MNXM60768; chebi:86260), C32H66NO7P, charge 0, SMILES CCCCCCCCCCCCCCCCCCCCCCCC(=O)OC[C@@H](O)COP(=O)([O-])OCC[N+](C)(C)C
- phosphate (MNXM9; chebi:43474), HO4P, charge -2, SMILES [H]OP(=O)([O-])[O-]
- ATP (MNXM3; chebi:30616), C10H12N5O13P3, charge -4, SMILES NC1=NC=NC2=C1N=CN2[C@@H]1O[C@H](COP(=O)([O-])OP(=O)([O-])OP(=O)([O-])[O-])[C@@H](O)[C@H]1O
- H2O (WATER; mnx:WATER), H2O, charge 0, SMILES [H]O[H]

The same reaction in each source database:
- BiGG: ADP C10H12N5O10P2 [cytosol] + H+ [cytosol] + Phosphate [cytosol] + 1-Lignocericylglycerophosphocholine (24:0), Lysopc A C24 [extracellular] = ATP C10H12N5O13P3 [cytosol] + H2O H2O [cytosol] + 1-Lignocericylglycerophosphocholine (24:0), Lysopc A C24 [cytosol]
- VMH: Water [cytosol] + ATP [cytosol] + 1-Lignocericylglycerophosphocholine (24:0), Lysopc A C24 [cytosol] => h [cytosol] + ADP [cytosol] + hydrogenphosphate [cytosol] + 1-Lignocericylglycerophosphocholine (24:0), Lysopc A C24 [extracellular]

Names: Transport of 1-Lignocericylglycerophosphocholine (24:0), Lysopc A C24

Source identifiers: BiGG PCHOLN264_HSABCt, VMH PCHOLN264_HSABCt
MetaNetX MNXR160419
